Reaction: a tRNA precursor with a 5' extension and a short 3' extension = a tRNA precursor with a 5' extension + a ribonucleoside 5'-phosphate
Not balanced or not checked.

The same reaction in each source database:
- MetaCyc: a tRNA precursor with a 5' extension and a short 3' extension => a tRNA precursor with a 5' extension + a ribonucleoside 5'-monophosphate

Names: ribonuclease D
EC numbers: 3.1.13.5 (ribonuclease D)
Source identifiers: MetaCyc RXN0-6483
MetaNetX MNXR123299
